A drug

Properties
Formula: C18H17N3O2
Exact mass: 307.1321
Mol weight: 307.35

Efficacy
Antineoplastic, Androgen synthesis inhibitor

Targets
CYP17A1

Pathways of the targets
Steroid hormone biosynthesis (hsa00140)

The drug described above: Orteronel (JAN/USAN)
KEGG drug D10146

Classification
Target-based classification of drugs > Enzymes > Oxidoreductases (EC1) > Cytochrome P450 > CYP17A1

Comment
Treatment of prostate cancer

Cross-references
CAS: 566939-85-3
PubChem: 135626864
ChEBI: 231353
PDB-CCD: 7D6[PDBj]
LigandBox: D10146
